imazamox
Homo sapiens, Comparative Toxicogenomics Database, MeSH C494197

Imazamox affects the activity of protein:
- NR1I2 (PMID 23611293)

Interactions in context:
- imazamox binds to and results in decreased activity of NR1H4 protein (PMID 21251949)

Effects on cell and tissue processes:
- [sodium arsenite affects amino acid metabolic process] which results in increased abundance of imazamox, in Hep G2 Cells (PMID 38734222)
